Pathway: oxidative phosphorylation
Organism: Solanum tuberosum (Potato)

Class: Energy metabolism

Member: Cytochrome c oxidase subunit 5B, mitochondrial, UniProt P80499
  Location: Mitochondrion inner membrane; Peripheral membrane protein; Matrix side
  Function: Component of the cytochrome c oxidase, the last enzyme in the mitochondrial electron transport chain which drives oxidative phosphorylation. The respiratory chain contains 3 multisubunit complexes succinate dehydrogenase (complex II, CII), ubiquinol-cytochrome c oxidoreductase (cytochrome b-c1 complex, complex III, CIII) and cytochrome c oxidase (complex IV, CIV), that cooperate to transfer electrons derived from NADH and succinate to molecular oxygen, creating an electrochemical gradient over the inner membrane that drives transmembrane transport and the ATP synthase. Cytochrome c oxidase is the component of the respiratory chain that catalyzes the reduction of oxygen to water. Electrons originating from reduced cytochrome c in the intermembrane space (IMS) are transferred via the dinuclear copper A center (CU(A)) of subunit 2 and heme A of subunit 1 to the active site in subunit 1, a binuclear center (BNC) formed by heme A3 and copper B (CU(B)). The BNC reduces molecular oxygen to 2 water molecules using 4 electrons from cytochrome c in the IMS and 4 protons from the mitochondrial matrix.
  Evidence for the pathway: by similarity
